Torres2019 - Contextualized P. pastoris GSMM under glucose growth and various oxygenation levels (BioModels MODEL1910040001): Pantothenate and CoA Biosynthesis
Organism: Komagataella pastoris
15 reactions and 14 genes.

- H+ + NADPH + 2-Dehydropantoate -> NADP + (R)-Pantoate in the mitochondria. 2-dehydropantoate 2-reductase, mitochondrial (EC 1.1.1.169), encoded by COBRAProtein175 [PAS_chr1-1_0432].
- H2O + Oxygen + N1-Acetylspermine -> H2O2 + 3-Aminopropanal + N1-Acetylspermidine in the cytosol. poylamine oxidase (EC 1.5.3.11), encoded by COBRAProtein249 [PAS_chr3_0922].
- H2O + Oxygen + N1-Acetylspermidine -> H2O2 + 3-Aminopropanal + N-Acetylputrescine in the cytosol. polyamine oxidase (EC 1.5.3.11), encoded by COBRAProtein249 [PAS_chr3_0922].
- H2O + NAD+ + 3-Aminopropanal -> 2 H+ + NADH + beta-Alanine in the cytosol. aldehyde dehydrogenase (3-aminopropanal, NAD) (EC 1.2.1.3), encoded by COBRAProtein340 [PAS_chr2-1_0453].
- ATP + beta-Alanine + (R)-Pantoate -> Diphosphate + H+ + AMP + (R)-Pantothenate in the cytosol. pantothenate synthase (EC 6.3.2.1), encoded by COBRAProtein867 [PAS_chr1-4_0198].
- ATP + (R)-Pantothenate -> H+ + ADP + D-4'-Phosphopantothenate in the cytosol. pantothenate kinase (EC 2.7.1.33), encoded by COBRAProtein895 [PAS_chr1-1_0324].
- CTP + L-Cysteine + D-4'-Phosphopantothenate -> Diphosphate + H+ + CMP + N-((R)-4-Phosphopantothenoyl)-L-cysteine in the cytosol. phosphopantothenate-cysteine ligase (EC 6.3.2.5), encoded by COBRAProtein250 [PAS_chr2-2_0204].
- H+ + N-((R)-4-Phosphopantothenoyl)-L-cysteine -> CO2 + Pantetheine 4'-phosphate in the cytosol. phosphopantothenoylcysteine decarboxylase (EC 4.1.1.36), encoded by COBRAProtein899 [PAS_chr2-1_0871] or COBRAProtein900 [PAS_chr3_1031].
- H+ + ATP + Pantetheine 4'-phosphate -> Diphosphate + Dephospho-CoA in the cytosol. pantetheine-phosphate adenylyltransferase (EC 3.6.1.9), encoded by COBRAProtein916 [PAS_chr4_0023].
- ATP + Dephospho-CoA -> H+ + ADP + CoA in the cytosol. dephospho-CoA kinase (EC 2.7.1.24), encoded by COBRAProtein756 [PAS_chr4_0477].
- Dethiobiotin + Sulfur <-> 2 H+ + Biotin in the cytosol. biotin synthase (EC 2.8.1.6), encoded by COBRAProtein708 [PAS_chr1-3_0052].
- H+ + ATP + Biotin -> Diphosphate + Biotinyl-5'-AMP in the cytosol. biotin-[acetyl-CoA-carboxylase] ligase (EC 6.2.1.11, 6.3.4.9, 6.3.4.10, 6.3.4.11), encoded by COBRAProtein542 [PAS_chr3_0569].
- H2O + 5,10-Methylenetetrahydrofolate + 3-Methyl-2-oxobutanoate -> Tetrahydrofolate + 2-Dehydropantoate in the cytosol. 3-methyl-2-oxobutanoate hydroxymethyltransferase (EC 2.1.2.11), encoded by COBRAProtein848 [PAS_chr3_1012].
- H+ + NADPH + 2-Dehydropantoate -> NADP + (R)-Pantoate in the cytosol. 2-dehydropantoate 2-reductase (EC 1.1.1.169), encoded by COBRAProtein758 [PAS_chr4_0968].
- H2O + Oxygen + Spermine -> H2O2 + 3-Aminopropanal + Spermidine in the cytosol. poylamine oxidase (EC 1.5.3.16), encoded by COBRAProtein249 [PAS_chr3_0922].

Genes: COBRAProtein175, COBRAProtein249, COBRAProtein250, COBRAProtein542, COBRAProtein708, COBRAProtein756, COBRAProtein758, COBRAProtein848, COBRAProtein867, COBRAProtein895, COBRAProtein899, COBRAProtein900, COBRAProtein916, COBRAProtein340